Relations of Homo sapiens PCDHGA9 in Comparative Toxicogenomics Database, through Pathway Commons

PCDHGA9 is affected by aflatoxin B1 [PMID 27153756]; doxorubicin [PMID 29803840]; methotrexate [PMID 24449571]; valproic acid [PMID 29154799].